# Flucloxacillin magnesium
KEGG drug D08017
Also called: Floxapen (TN)

Properties:
* Formula: (C19H16ClFN3O5S)2. Mg
* Exact mass: 928.0817
* Mol weight: 930.03

Efficacy:
* Antibacterial, Cell wall biosynthesis inhibitor

Targets:
* penicillin binding protein

Pathways of the targets:
* Peptidoglycan biosynthesis (ko00550)

Interactions:
* Drug interaction

Class:
* Antibacterial
* DG01710  beta-Lactam antibiotic
* DG01713  Penicillin skeleton group
* DG01480  Penicillin
* DG01779  beta-Lactamase resistant penicillin

Classification:
* Anatomical Therapeutic Chemical (ATC) classification > J ANTIINFECTIVES FOR SYSTEMIC USE > J01 ANTIBACTERIALS FOR SYSTEMIC USE > J01C BETA-LACTAM ANTIBACTERIALS, PENICILLINS > J01CF Beta-lactamase resistant penicillins > J01CF05 Flucloxacillin
* Drug groups > Antibacterial > DG01710  beta-Lactam antibiotic > DG01713  Penicillin skeleton group > DG01480  Penicillin > DG00543  Flucloxacillin
* Drug groups > Antibacterial > DG01779  beta-Lactamase resistant penicillin > DG00543  Flucloxacillin
* Antimicrobials > Antibacterials > Cell wall biosynthesis inhibitor, beta-lactam > beta-Lactamase resistant penicillin

Comment:
* ATC code: J01CF05
* Chemical structure group: DG00543

Cross-references:
* PubChem: 96024710
* LigandBox: D08017
